Citrate synthase, mitochondrial (gene CS, UniProt O75390, HMDBP00043, locus 12q13.2)

Organism: Homo sapiens
Type: enzyme
EC: 2.3.3.1
Location: Mitochondrion matrix
General function: Involved in transferase activity, transferring acyl groups, acyl groups converted into alkyl on transfer
Domains: Citrate_synt (PF00285)

Reactions
reaction R00351 (experimental data)

Pathways
2-ketoglutarate dehydrogenase complex deficiency (SMP00549); 2-Oxocarboxylic acid metabolism (map01210); Citrate cycle (TCA cycle) (map00020); Citric Acid Cycle (SMP00057); Congenital lactic acidosis (SMP00546); Fumarase deficiency (SMP00547); Glutaminolysis and Cancer (SMP02298); Glyoxylate and dicarboxylate metabolism (map00630); Mitochondrial complex II deficiency (SMP00548); Pyruvate dehydrogenase deficiency (E2) (SMP00551); Pyruvate dehydrogenase deficiency (E3) (SMP00550); The oncogenic action of 2-hydroxyglutarate (SMP02291); The oncogenic action of D-2-hydroxyglutarate in  Hydroxygluaricaciduria (SMP02359); The Oncogenic Action of Fumarate (SMP02295); The oncogenic action of L-2-hydroxyglutarate in  Hydroxygluaricaciduria (SMP02358); The Oncogenic Action of Succinate (SMP02292); Transfer of Acetyl Groups into Mitochondria (SMP00466); tricarboxylic acid cycle; Warburg Effect (SMP00654)

Associated metabolites
Acetyl-CoA; Oxalacetic acid; Citric acid (PMID 17139284, 17016423, 10592235); Coenzyme A; Water

Gene Ontology
Biological process: small molecule metabolic process; oxaloacetate metabolic process; cellular carbohydrate metabolic process; citrate metabolic process; tricarboxylic acid cycle; carbohydrate metabolic process
Cellular component: mitochondrial matrix
Function: catalytic activity; transferase activity; transferase activity, transferring acyl groups; transferase activity, transferring acyl groups, acyl groups converted into alkyl on transfer; citrate (si)-synthase activity
Molecular function: citrate (Si)-synthase activity
Process: metabolic process; primary metabolic process; carbohydrate metabolic process; cellular carbohydrate metabolic process; cellular metabolic process; cofactor metabolic process; coenzyme metabolic process; acetyl-coa metabolic process; acetyl-coa catabolic process; tricarboxylic acid cycle

References
PMID 14702039, PMID 15489334, PMID 19608861, PMID 15242332, PMID 9809442, PMID 12549038, PMID 17974005